YKT6
Organism: Homo sapiens
Identifier: O15498
Protein name: Synaptobrevin homolog YKT6

Regulation collected from pathway and interaction resources:
1. PRKCI (Protein kinase C iota type) acts on YKT6 [PhosphoSite; PMID 33723042]
2. hsa-miR-584 targets the mRNA of YKT6 [miRTarBase; PMID 33800298]
3. Phosphorylation at Ser174 by PRKCI [PhosphoSite]

Intercellular roles and location: intracellular